# 6-phosphofructokinase complex
Organism: Saccharomyces cerevisiae S288C
Complex Portal accession: CPX-554
Also called: 6-phosphofructokinase; phosphofructokinase; phosphohexokinase; 6PF-1-K complex; Pfk-1 complex; PFK complex
Assembly: Heterooctamer

Catalyzes the phosphorylation of fructose 6-phosphate to fructose 1,6-bisphosphate in the presence of MgATP, the first irreversible step for glycolysis. The enzyme is stablilized in the presence of Fructose 6-P and exhibits cooperative binding of Fructose 6-P. Its activity is controlled by many allosteric activators and inhibitors (including ATP), showing its crucial role in regulation of glycolytic flux. The enzyme can exist in either the active R-state or inhibited T-state. The effectors either modulate the affinity of Pfk for Fructose 6-P or overcome inhibitory effects. Pfk is an octamer composed of 4 alpha and 4 beta subunits.

Properties: MW = 835 kDA (approximately). Each subunit is approximately 105 kDa. The native octameric structure has a sedimentation coefficient of 21 S. The molecule is elongated with length of 24 nm and width of 17 nm. There is mild asymmetry between the top and bottom tetramers, each composed of 2 alpha and 2 beta subunits.

Gene Ontology: fructose 6-phosphate metabolic process (GO:0006002); glycolytic process (GO:0006096); 6-phosphofructokinase activity (GO:0003872); 6-phosphofructokinase complex (GO:0005945); fructose-6-phosphate binding (GO:0070095)

Components:
PFK1 (ATP-dependent 6-phosphofructokinase subunit alpha, UniProt P16861), 4 copies
PFK2 (ATP-dependent 6-phosphofructokinase subunit beta, UniProt P16862), 4 copies

EC: 2.7.1.11
PDB structures: 3O8O
Evidence: physical interaction evidence used in manual assertion (ECO:0000353); intact:EBI-1212520
References: PMID 11015725